A pathway in Bombyx mori.

Interactions:
- cAMP -> (PHKB, PHKG2, CALM1, PHKA1, CALM3, CALM2, PHKA2, PHKG1) (dashed line)
- (PHKB, PHKG2, CALM1, PHKA1, CALM3, CALM2, PHKA2, PHKG1) -> PYGM
- (PHKB, PHKG2, CALM1, PHKA1, CALM3, CALM2, PHKA2, PHKG1) -| GYS2
- Glycogen (n+1) -> Glycogen
- Glycogen (n+1) -> D-Glucose (catalysed by AGL)
- Glycogen -> Glucose 1-phosphate (catalysed by PYGM)
- Glucose 1-phosphate -> Glucose-6-phosphate (2-) (catalysed by PGM1)
- Glucose-6-phosphate (2-) -> [Glycolysis] (dashed line)
- D-Glucose => Glucose-6-phosphate (2-) (catalysed by HK1)
- (GSK3A, GSK3B) -| GYS2
- (PPP2CB, PPP2R5C, PPP2R3A, PPP2R1A, PPP2R5E, PPP2R5D, PPP2R3B, PPP2R2A, PPP2R1B, PPP2R4) -| PYGM
- (PPP2CB, PPP2R5C, PPP2R3A, PPP2R1A, PPP2R5E, PPP2R5D, PPP2R3B, PPP2R2A, PPP2R1B, PPP2R4) -> GYS2
- Glucose-1-phosphate -> UDP-glucose (catalysed by UGP2)
- UDP-glucose -> Glycogen (n+1) (catalysed by GYG, GYS2)
- Glycogen (n+1) -> Glycogen (promoted by GBE1)
- Glycogen => Glucose-1-phosphate (catalysed by (PYGM, PYGL, PYGB) (itself inhibited by D-Glucose))

Genes and proteins (3): PYGM, PYGL, PYGB

Metabolites: Glycogen, cAMP, Glycogen (n+1), Glucose-1-phosphate, UDP-glucose, Glucose 1-phosphate, D-Glucose, Glucose-6-phosphate (2-)

Pathway name: Glycogen synthesis and degradation
Bombyx mori pathway, WikiPathways WP5625
Classified as: glycogen degradation pathway; glycogen metabolic pathway

Glycogen is a very large, branched polymer of glucose residues. Within skeletal muscle and liver glucose is stored as glycogen. In the liver, glycogen synthesis and degradation are regulated to maintain blood-glucose levels as required to meet the needs of the organism as a whole. In contrast, in muscle, these processes are regulated to meet the energy needs of the muscle itself. 

'''Glycogen synthesis''' is, unlike its breakdown, endergonic. This means that glycogen synthesis requires the input of energy. Energy for glycogen synthesis comes from UTP, which reacts with glucose-1-phosphate, forming UDP-glucose, in reaction catalyzed by UDP-glucose pyrophosphorylase. Glycogen is synthesized from monomers of UDP-glucose by the enzyme glycogen synthase, which progressively lengthens the glycogen chain with (a1->4) bonded glucose. As glycogen synthase can only lengthen an existing chain, the protein glycogenin is needed to initiate the synthesis of glycogen. The glycogen-branching enzyme, amylo (a1->4) to (a1->6) transglycosylase, catalyzes the transfer of a terminal fragment of 6-7 glucose residues from a nonreducing end to the C-6 hydroxyl group of a glucose residue deeper into the interior of the glycogen molecule. The branching enzyme can act upon only a branch having at least 11 residues, and the enzyme may transfer to the same glucose chain or adjacent glucose chains.

'''Glycogen degradation''' consists of three steps: (1) the release of glucose 1-phosphate from glycogen, (2) the remodeling of the glycogen substrate to permit further degradation, and (3) the conversion of glucose 1-phosphate into glucose 6-phosphate for further metabolism.

Information partly derived from "Biochemistry" by Stryer and Wikipedia.

The original pathway (https://www.wikipathways.org/pathways/WP500) was lifted into Bombyx mori.

Linked pathways: Glycolysis
Diagram labels: Synthesis; Phosphorylase kinase; Glycogen phosphorylase; Liver; Muscle; Brain; Degradation; Hexokinase; Ser/Thr protein phosphatase 2A
Notes on components:
- PYGM: "PYG, muscle form" originally
- PYGL: "PYG, liver form" originally
- PYGB: "PYG, brain form" originally
- HK1: "Hexokinase-1 (Brain)" originally
References:
- Salway, Jack G (2016) Metabolism at a Glance John Wiley & Sons. ISBN 9780470674710
- Hidemasa Bono et al. (2022) Systematic Functional Annotation Workflow for Insects. Insects. DOI 10.3390/insects13070586
- Moses SW et al. (1972) Glycogen metabolism in the normal red blood cell. Blood. PMID 5083874